# glycerophosphodiester phosphodiesterase, cytosolic (Glycerophosphoryl diester phosphodiesterase_, ugpQ, UniProt P10908)

Organism: Escherichia coli K-12
Cofactors: Magnesium
EC: 3.1.4.46

## Reactions catalysed
a glycerophosphodiester + Water => Hydrogen Ion + Alcohol + Glycerol 3-phosphate
sn-glycero-3-phosphocholine + Water => Hydrogen Ion + Benzyl alcohol + Glycerol 3-phosphate
sn-glycero-3-phosphoethanolamine + Water => Benzyl alcohol + Hydrogen Ion + Glycerol 3-phosphate
Glycerophosphoglycerol + Water => Benzyl alcohol + Hydrogen Ion + Glycerol 3-phosphate
 glycerophosphoserine + Water => Hydrogen Ion + Benzyl alcohol + Glycerol 3-phosphate

## Function
Involved in glycerophosphodiester phosphodiesterase activity. Glycerophosphoryl diester phosphodiesterase hydrolyzes deacylated phospholipids to G3P and the corresponding alcohols.